Causal activity model. Organism: Mus musculus.

1. activity of Ext1 [mutant phenotype: PMID 23733868]
   is causally upstream of or within step 2 (antigen processing and presentation) [mutant phenotype: PMID 23733868] (peripheral lymph nodes; high endothelial venules)
2. antigen processing and presentation
   part of: lymphocyte migration into lymphoid organs [PMID 23733868]
3. activity of Ext1 [mutant phenotype: PMID 23733868]
   is causally upstream of or within chemokine production [mutant phenotype: PMID 23733868]

Gene products: Ext1

Model: Ext1 mouse PMID:23733868